Pathway figure: Ethylene and hydrogen peroxide are involved in hypoxia signaling that modulates AtERF73/HRE1 expression
Paper: Ethylene and hydrogen peroxide are involved in hypoxia signaling that modulates AtERF73/HRE1 expression. Chin-Ying Yang. Plant Signal Behav. 2014;9:e28583. PMC4091573, F1

Caption: Figure 1. Model for the involvement of AtERF73/HRE1 and ADH1 transcripts in hypoxia and ethylene-H2O2 mediated pathways. Hypoxia triggers ethylene and H2O2 production, which increases the accumulation of AtERF73/HRE1 transcripts through (I) an ethylene-dependent pathway, (II) an ethylene-independent/H2O2-dependent pathway, and (III) an ethylene/H2O2-independent pathway. AtERF73/HRE1 positively regulates ADH1 genes and negatively regulates a set of peroxidase and cytochrome P450 genes in hypoxia signaling.
